Reaction: 3alpha,7alpha,12alpha,24-Tetrahydroxy-5beta-cholestanoyl-CoA <-> H2O + 3alpha,7alpha,12alpha-Trihydroxy-5beta-cholest-24-enoyl-CoA (SABIO-RK)